Automatic matches of the figure's words to Homo sapiens gene names (unchecked): SMAD1, SMAD4, SMAD5, SMAD6, SMAD7, SMAD9, SMAD2, SMAD3, COL6A1, COL6A2, COL6A3, COL6A5, COL6A6, COL7A1, COL8A1, COL8A2, COL9A1, COL9A2, COL9A3, COL10A1, COL11A1, COL11A2, COL12A1, COL13A1, COL14A1, COL15A1, COL16A1, COL17A1, COL18A1, COL19A1, COL20A1, COL21A1, COL22A1, COL23A1, COL24A1, COL25A1, COL26A1, COL27A1, COL28A1, COL1A1, COL1A2, COL4A1, COL4A2, COL4A3, COL4A4, COL4A5, COL4A6, COL5A1, COL5A2, COL5A3, MAPK1, MAPK3, MAPK11, MAPK12, MAPK13, MAPK14, MAPK8, MAPK9, MAPK10, TGFB1, TGFB2, TGFB3, NR2C1, TNFRSF14, TMEFF2, TAS1R2, DEPDC7, TXNRD3, TGFBR1, CRK, AIMP2, GRAP2, AHSA1, POLDIP2, EPHB2, FOS, FOSB, JUN, JUNB, JUND, FOSL1, FOSL2, MMP1, MMP2, MMP3, MMP7, MMP8, MMP9, MMP10, MMP11, MMP12, MMP13, MMP14, MMP15, MMP16, MMP17, MMP19, MMP20, MMP21, MMP23B, MMP24, MMP25, MMP26, MMP27, MMP28, NFKB1, RELA, RELB, REL, NFKB2

Caption: Schematic illustration showing Reactive Oxygen Species (ROS) induced fall in the Collagen (COL) degradation through Nuclear Signaling Pathway (SMAD and MAPK pathway). The ROS generated during aging activates the growth factors and cytokine receptors in the fibrobalsts, induces the Activator protein-1 (AP-1), stimulates Matrix metalloproteinases (MMP’s) impairs TGF-β signaling pathway, leading to reduced net amount of dermal COL
Paper: Mechanistic Insights on Skin ageing and Dermatologic Interventions to Slow Ageing Process. Rajashree Sriram, et al. Indian J Dermatol. 2025;70(3). PMC12139627, F1
Pathway figure: Schematic illustration showing Reactive Oxygen Species (ROS) induced fall in the Collagen (COL) degradation through Nuclear Signaling Pathway (SMAD and MAPK pathway)
